Organism: Homo sapiens
Source: CollecTRI2
Regulator class: DNA-binding transcription factor
Content: signed links from curated resources and from text mining of abstracts (ExTRI2); counts in brackets are statements of an increase or a decrease

Activated targets (42):
- SIX4 (SIX homeobox 4): ExTRI2; PMID 12812786
- HES1 (hes family bHLH transcription factor 1): ExTRI2; PMID 31297803
- ZNF687 (zinc finger protein 687): ExTRI2; PMID 36372390
- BMP4 (bone morphogenetic protein 4): ExTRI2 (2 up, 1 down); PMID 16900517, 12812786, 12142028, 16330189
- ALPP (alkaline phosphatase, placental): ExTRI2; PMID 30503866
- KDM4B (lysine demethylase 4B): ExTRI2 (3 up, 0 down); PMID 30503866
- GJA1 (gap junction protein alpha 1): ExTRI2, NTNU Curated (2 up, 0 down); PMID 23376077
- ALPL (alkaline phosphatase, biomineralization associated): Pavlidis2021; PMID 15383550
- SOX9 (SRY-box transcription factor 9): ExTRI2; PMID 32631410
- AKT1 (AKT serine/threonine kinase 1): ExTRI2 (2 up, 0 down); PMID 28122332, 25793663
- IHH (Indian hedgehog signaling molecule): ExTRI2; PMID 17555518
- COL1A1 (collagen type I alpha 1 chain): ExTRI2 (3 up, 0 down); PMID 11471195, 12950142, 25870836
- SPP1 (secreted phosphoprotein 1): ExTRI2, TFactS, SIGNOR (5 up, 0 down); PMID 20587945, 21276840, 20965237, 17335796, 30503866, 18096892, 25870836
- MYC (MYC proto-oncogene, bHLH transcription factor): ExTRI2, TRRUST, SIGNOR, Pavlidis2021 (16 up, 0 down); PMID 19497851, 34249467, 34336814, 33002480, 35280506, 35840414, 25793663, 24496061
- IBSP (integrin binding sialoprotein): ExTRI2, TRRUST, GEREDB, NTNU Curated, Pavlidis2021 (9 up, 0 down); PMID 16000302, 23485603, 16949358, 22492284, 12397605, 25895664, 12459268, 24042587 and 3 more
- IGFBP3 (insulin like growth factor binding protein 3): ExTRI2, TRRUST, GEREDB; PMID 17278996
- MEPE (matrix extracellular phosphoglycoprotein): ExTRI2; PMID 19617624
- NOTCH1 (notch receptor 1): ExTRI2 (3 up, 0 down); PMID 34249467, 24743148, 34203994
- HAND2 (heart and neural crest derivatives expressed 2): ExTRI2; PMID 21558373
- JAG2 (jagged canonical Notch ligand 2): ExTRI2; PMID 31297803
- BMPER (BMP binding endothelial regulator): ExTRI2, Pavlidis2021; PMID 18697905, 21227998
- HES5 (hes family bHLH transcription factor 5): ExTRI2; PMID 31297803
- STAR (steroidogenic acute regulatory protein): ExTRI2, GEREDB (5 up, 0 down); PMID 18276760, 21505076
- CDC50B (cell division cycle 50 P4-ATPase accessory subunit B): Pavlidis2021; PMID 18697905
- GBX2 (gastrulation brain homeobox 2): ExTRI2, Pavlidis2021 (3 up, 0 down); PMID 18697905, 16900517
- KRT10 (keratin 10): ExTRI2; PMID 29901112
- IRS2 (insulin receptor substrate 2): ExTRI2, TRRUST (2 up, 0 down); PMID 21045156, 28122332
- WNT5A (Wnt family member 5A): ExTRI2, Pavlidis2021 (3 up, 0 down); PMID 21325536
- WNT3A (Wnt family member 3A): ExTRI2; PMID 29901112
- FN1 (fibronectin 1): ExTRI2; PMID 31297803
- GSC (goosecoid homeobox): ExTRI2, GEREDB; PMID 10433912
- WNT1 (Wnt family member 1): ExTRI2; PMID 16707790
- POU3F3 (POU class 3 homeobox 3): Pavlidis2021; PMID 18697905
- NOTCH3 (notch receptor 3): ExTRI2; PMID 34203994
- CASP3 (caspase 3): ExTRI2; PMID 35280506
- RUNX2 (RUNX family transcription factor 2): ExTRI2, TFactS, SIGNOR, NTNU Curated, Pavlidis2021 (35 up, 3 down); PMID 16115867, 17335796, 22298955, 17060321, 12815054, 15383550, 24692107, 24355298 and 17 more
- BGLAP (bone gamma-carboxyglutamate protein): ExTRI2, NTNU Curated (5 up, 4 down); PMID 9328350, 9819228, 10788516, 18669617, 15456894, 12950142, 25870836, 18096892 and 2 more
- BMP2 (bone morphogenetic protein 2): ExTRI2; PMID 35280506
- SP7 (Sp7 transcription factor): ExTRI2, Pavlidis2021 (18 up, 0 down); PMID 18056716, 12963046, 29068100, 30503866, 35280506, 18669617, 28025541, 17518720
- DSPP (dentin sialophosphoprotein): ExTRI2, TFactS (4 up, 0 down); PMID 20843790, 30503866, 23010719
- TGFB1 (transforming growth factor beta 1): ExTRI2; PMID 31297803, 18412219
- DMP1 (dentin matrix acidic phosphoprotein 1): ExTRI2; PMID 30503866

Repressed targets (15):
- CREB1 (cAMP responsive element binding protein 1): ExTRI2; PMID 22553076
- HAND1 (heart and neural crest derivatives expressed 1): ExTRI2 (0 up, 2 down); PMID 32325975
- CEBPA (CCAAT enhancer binding protein alpha): ExTRI2 (0 up, 2 down); PMID 22553076
- MSX1 (msh homeobox 1): ExTRI2 (1 up, 1 down); PMID 21227998, 11390985, 12812786
- ERVW-1 (endogenous retrovirus group W member 1, envelope): ExTRI2; PMID 28674422
- FOXL2 (forkhead box L2): ExTRI2; PMID 21505076
- RBM28 (RNA binding motif protein 28): ExTRI2; PMID 33593819
- PAX2 (paired box 2): ExTRI2; PMID 12142028, 16900517
- SHH (sonic hedgehog signaling molecule): ExTRI2 (1 up, 2 down); PMID 19934017, 26332583
- PPARG (peroxisome proliferator activated receptor gamma): ExTRI2, NTNU Curated (0 up, 9 down); PMID 22553076, 34471058, 23700553
- SOX2 (SRY-box transcription factor 2): ExTRI2; PMID 24719354
- TNFRSF11B (TNF receptor superfamily member 11b): ExTRI2; PMID 18669617
- TNFSF11 (TNF superfamily member 11): ExTRI2; PMID 18669617
- LINC01013 (long independently transcribed non-coding RNA 1013): ExTRI2 (1 up, 2 down); PMID 32631410
- FGF7 (fibroblast growth factor 7): ExTRI2; PMID 19934017

Targets with no sign in the literature, given a positive sign by the database's default rules (18):
- ACVR1 (activin A receptor type 1): ExTRI2; PMID 18948634
- COL10A1 (collagen type X alpha 1 chain): GEREDB; PMID 15849196
- HMX3 (H6 family homeobox 3): ExTRI2; PMID 12142028
- CCND1 (cyclin D1): ExTRI2; PMID 34283652
- LHX1 (LIM homeobox 1): ExTRI2; PMID 21227998
- LRRTM1 (leucine rich repeat transmembrane neuronal 1): ExTRI2; PMID 21227998
- FGF8 (fibroblast growth factor 8): ExTRI2; PMID 24569166
- NSD1 (nuclear receptor binding SET domain protein 1): ExTRI2; PMID 34336814
- EPHA7 (EPH receptor A7): ExTRI2; PMID 23425387
- SIX1 (SIX homeobox 1): ExTRI2; PMID 20471971
- BMP7 (bone morphogenetic protein 7): ExTRI2; PMID 16330189
- WDR5 (WD repeat domain 5): GEREDB; PMID 18021172, 12815054, 16115867
- EFNA5 (ephrin A5): ExTRI2; PMID 23425387
- MSX2 (msh homeobox 2): ExTRI2; PMID 15183730, 23382810
- PVALB (parvalbumin): ExTRI2; PMID 20392955
- ZFHX3 (zinc finger homeobox 3): ExTRI2; PMID 21227998
- EBF1 (EBF transcription factor 1): ExTRI2; PMID 21227998
- LFNG (LFNG O-fucosylpeptide 3-beta-N-acetylglucosaminyltransferase): ExTRI2; PMID 12142028

Regulator: DLX5 (distal-less homeobox 5)
